EC 2.7.7.8: polyribonucleotide nucleotidyltransferase (BRENDA) (part 4 of 7)
Reaction: RNAn+1 + phosphate = RNAn + a nucleoside diphosphate

Protein in Thermus thermophilus: HB-8 strain [Hishinuma 1977]; pnp (Q9ZAE1) [Falaleeva 2008]
Substrates and products in Thermus thermophilus: poly(A) + ADP <=> poly(A)+1 + phosphate (primer required for polymerization) [Hishinuma 1977]; poly(C) + CDP <=> poly(C)+1 + phosphate (primer required for polymerization) [Hishinuma 1977]; poly(G) + GDP <=> poly(G)+1 + phosphate (primer required for polymerization) [Hishinuma 1977]; poly(I) + IDP <=> poly(I)+1 + phosphate (primer required for polymerization) [Hishinuma 1977]; poly(U)+ UDP <=> poly(U)+1 + phosphate (primer required for polymerization) [Hishinuma 1977]; polyadenylic acid + phosphate -> ? + ADP [Hishinuma 1977]; polycytidylic acid + phosphate -> ? + CDP [Hishinuma 1977]; polyguanylic acid + phosphate -> ? + GDP [Hishinuma 1977]; polyuridylic acid + phosphate -> ? + UDP [Hishinuma 1977]; RNAn + a nucleoside diphosphate -> RNAn+1 + phosphate (primer-dependent activity) [Hishinuma 1977]; RNAn + a nucleoside diphosphate -> RNAn+1 + phosphate (ADP, GDP, UDP and CDP polymerized to the extent of 7 S size polymer) [Hishinuma 1977]; at the optimal temperature, polynucleotide phosphorylase completely destroys RNAs that possess even a very stable intramolecular secondary structure, but leaves intact RNAs whose 3' end is protected by chemical modification or by hybridization with a complementary oligonucleotide. This allows individual RNAs to be isolated from heterogeneous populations by degrading unprotected species. If oligonucleotide is hybridized to an internal RNA segment, the Tth polynucelotide phosphorylase stalls eight nucleotides downstream of that segment. This allows any arbitrary 5'-terminal fragment of RNA to be prepared with a precision similar to that of run-off transcription, but without the need for a restriction site [Falaleeva 2008]
Metals and ions in Thermus thermophilus: Mg2+ (required, enzyme retains significant activity when the concentration is in the micromolar range) [Falaleeva 2008]
kcat in Thermus thermophilus: 3.33 s-1 for Polyadenylic acid (synthesis of a copolymer of adenylic acid) [Hishinuma 1977]; 3.33 s-1 for polyguanylic acid (synthesis of a copolymer of guanylic acid) [Hishinuma 1977]; 3.33 s-1 for polyuridylic acid (synthesis of a copolymer of uridylic acid) [Hishinuma 1977]; 3.33 s-1 for Polycytidylic acid (synthesis of a copolymer of cytidylic acid) [Hishinuma 1977]; 75 s-1 for Polyadenylic acid [Hishinuma 1977]
Specific activity in Thermus thermophilus: 1.1 µmol/min/mg [Hishinuma 1977]
Subunits in Thermus thermophilus: trimer (1 * 92000 + 1 * 73000 + 1 * 35000, SDS-PAGE) [Hishinuma 1977]
Molecular weight in Thermus thermophilus: 35000 Da (1 * 92000 + 1 * 73000 + 1 * 35000, SDS-PAGE) [Hishinuma 1977]; 73000 Da (1 * 92000 + 1 * 73000 + 1 * 35000, SDS-PAGE) [Hishinuma 1977]; 92000 Da (1 * 92000 + 1 * 73000 + 1 * 35000, SDS-PAGE) [Hishinuma 1977]; 190000 Da (native PAGE, gel filtration) [Hishinuma 1977]
pH optimum in Thermus thermophilus: 9.7 (poymerization of ADP, CDP or UDP) [Hishinuma 1977]; 10.5 (polymerization of GDP) [Hishinuma 1977]
Temperature optimum in Thermus thermophilus: 55 °C (polymerization of UDP with (Ap)3A as primer) [Hishinuma 1977]; 70 °C (poymerization of ADP, CDP or GDP with (Ap)3A as primer) [Hishinuma 1977]; 65 °C [Falaleeva 2008]
Thermal stability in Thermus thermophilus: 70 °C (10 min, 0.05 mg/ml enzyme, less than 10% loss of activity) [Hishinuma 1977]
Stability in Thermus thermophilus: stable against several freezing and thawing cycles [Hishinuma 1977]
Storage in Thermus thermophilus: -20°C, dilute solution, at least 2 months, no loss of activity [Hishinuma 1977]
Cloning in Thermus thermophilus: expression in Escherichia coli [Falaleeva 2008]
Purification in Thermus thermophilus: ultracentrifugation, ammonium sulfate, QAE-Sephadex a-25, DEAE-cellulose, hydroxyapatite, purified enzyme loses poly(A) phosphorylating activity [Hishinuma 1977]
Application in Thermus thermophilus: synthesis (at the optimal temperature, polynucleotide phosphorylase completely destroys RNAs that possess even a very stable intramolecular secondary structure, but leaves intact RNAs whose 3' end is protected by chemical modification or by hybridization with a complementary oligonucleotide. This allows individual RNAs to be isolated from heterogeneous populations by degrading unprotected species. If oligonucleotide is hybridized to an internal RNA segment, the Tth polynucelotide phosphorylase stalls eight nucleotides downstream of that segment. This allows any arbitrary 5'-terminal fragment of RNA to be prepared with a precision similar to that of run-off transcription, but without the need for a restriction site) [Falaleeva 2008]

Protein in Thermus aquaticus: studied in [Bauer 1981, Littauer 1982]
Substrates and products in Thermus aquaticus: poly(A) + ADP <=> poly(A)+1 + phosphate [Bauer 1981, Littauer 1982]; poly(C) + CDP <=> poly(C)+1 + phosphate [Bauer 1981, Littauer 1982]; poly(G) + GDP <=> poly(G)+1 + phosphate [Bauer 1981, Littauer 1982]; poly(I) + IDP <=> poly(I)+1 + phosphate [Bauer 1981, Littauer 1982]; RNAn + a nucleoside diphosphate -> RNAn+1 + phosphate (polymerization of IDP) [Bauer 1981]; RNAn + a nucleoside diphosphate -> RNAn+1 + phosphate (polymerization of CDP) [Bauer 1981]; RNAn + a nucleoside diphosphate -> RNAn+1 + phosphate (polymerization of GDP) [Bauer 1981]; RNAn + a nucleoside diphosphate -> RNAn+1 + phosphate (primer-dependent activity) [Bauer 1981]; RNAn + a nucleoside diphosphate -> RNAn+1 + phosphate (polymerization of ADP) [Bauer 1981]; ribonucleoside 5'-diphosphate + phosphate -> ribonucleoside 5'-diphosphate + phosphate (product: exchange reaction) [Littauer 1982]; RNAn + a nucleoside diphosphate <=> RNAn+1 + phosphate (specificity overview) [Littauer 1982]; RNAn + a nucleoside diphosphate <=> RNAn+1 + phosphate (polymerization of IDP) [Littauer 1982]; RNAn + a nucleoside diphosphate <=> RNAn+1 + phosphate (polymerization of CDP) [Littauer 1982]; RNAn + a nucleoside diphosphate <=> RNAn+1 + phosphate (polymerization of GDP) [Littauer 1982]; RNAn + a nucleoside diphosphate <=> RNAn+1 + phosphate (polymerization of ADP) [Littauer 1982]; RNAn + a nucleoside diphosphate <=> RNAn+1 + phosphate (de novo synthesis of polynucleotides, each of the 4 common ribonucleoside diphosphates can serve separately as a substrate for the polymerization reaction, leading to the formation of homopolymers, polymerization of a mixture of nucleoside diphosphates containing different bases results in the formation of a random copolymer, the enzyme does not require a template and cannot copy one, elongation of a primer oligonucleotide with at least 2 nucleoside residues and a free 3'-terminal hydroxyl group, in the reverse reaction breakdown of polyribonucleotides by phosphorolytic cleavage of the internucleotide bonds) [Littauer 1982]; RNAn+1 + phosphate <=> RNAn + a nucleoside diphosphate [Littauer 1982]
Metals and ions in Thermus aquaticus: Cd2+ (can partially replace Mg2+ in activation) [Littauer 1982]; Co2+ (can partially replace Mg2+ in activation) [Littauer 1982]; Cu2+ (can partially replace Mg2+ in activation) [Littauer 1982]; Mg2+ (required for activity) [Littauer 1982]; Mn2+ (can partially replace Mg2+ in activation) [Littauer 1982]; Ni2+ (can partially replace Mg2+ in activation) [Littauer 1982]; Zn2+ (can partially replace Mg2+ in activation) [Littauer 1982]
Inhibitors (-) in Thermus aquaticus: 5-Fluorouridine diphosphate [Littauer 1982]; 6-azauridine [Littauer 1982]; Acridine orange [Littauer 1982]; phosphonic acid analog of ADP [Littauer 1982]
Subunits in Thermus aquaticus: tetramer [Bauer 1981, Littauer 1982]
Molecular weight in Thermus aquaticus: 275000 Da (native PAGE) [Bauer 1981]
Thermal stability in Thermus aquaticus: 65 °C (activity gradually lost above) [Bauer 1981]; stabilized against heat inactivation by the presence of NDP's but not by NMP's, NTP's, DNA or substrate oligonucleotides with free 3'-OH termini [Littauer 1982]; 65 °C [Littauer 1982]
Stability in Thermus aquaticus: sensitive to proteolytic digestion [Littauer 1982]
Purification in Thermus aquaticus: ammonium sulfate, DEAE-cellulose, heparin-Sepharose, DEAE-Sephadex [Bauer 1981]

Protein in Kitasatospora aureofaciens: studied in [Simuth 1975]
Substrates and products in Kitasatospora aureofaciens: poly(A) + ADP <=> poly(A)+1 + phosphate [Simuth 1975]; poly(C) + CDP <=> poly(C)+1 + phosphate [Simuth 1975]; poly(U)+ UDP <=> poly(U)+1 + phosphate [Simuth 1975]; poly(U)+1 + phosphate <=> poly(U) + ADP [Simuth 1975]; ribonucleoside 5'-diphosphate + phosphate -> ribonucleoside 5'-diphosphate + phosphate (product: exchange reaction) [Simuth 1975]; RNAn + a nucleoside diphosphate -> RNAn+1 + phosphate (polymerization of CDP) [Simuth 1975]; RNAn + a nucleoside diphosphate -> RNAn+1 + phosphate (polymerization of UDP) [Simuth 1975]; RNAn + a nucleoside diphosphate -> RNAn+1 + phosphate (polymerization of ADP) [Simuth 1975]; RNAn + UDP <=> RNAn+1 + phosphate [Simuth 1975]; RNAn+1 + phosphate -> RNAn + a nucleoside diphosphate (phosphorolysis of poly(U)) [Simuth 1975]
Metals and ions in Kitasatospora aureofaciens: Ca2+ (activity depends on divalent cation, efficiency in descending order: Mg2+, Mn2+, Co2+, Zn2+, Cu2+, Ca2+) [Simuth 1975]; Co2+ (activity depends on divalent cation, efficiency in descending order: Mg2+, Mn2+, Co2+, Zn2+, Cu2+, Ca2+) [Simuth 1975]; Cu2+ (activity depends on divalent cation, efficiency in descending order: Mg2+, Mn2+, Co2+, Zn2+, Cu2+, Ca2+) [Simuth 1975]; K+ [Simuth 1975]; Mg2+ (activity depends on divalent cation, order of efficiency: Mg2+, Mn2+, Co2+, Zn2+, Cu2+, Ca2+) [Simuth 1975]; Mn2+ (activity depends on divalent cation, efficiency in descending order: Mg2+, Mn2+, Co2+, Zn2+, Cu2+, Ca2+) [Simuth 1975]; Na+ [Simuth 1975]; Zn2+ (activity depends on divalent cation, efficiency in descending order: Mg2+, Mn2+, Co2+, Zn2+, Cu2+, Ca2+) [Simuth 1975]
Activators (+) in Kitasatospora aureofaciens: cytidyldadenylate dinucleoside (activates GDP polymerization) [Simuth 1975]; KCl (400 mM, 5fold activation of ADP polymerization) [Simuth 1975]; NaCl (400 mM, 4fold activation of ADP polymerization) [Simuth 1975]; NH4+ (400 mM, 3 and 7fold activation of ADP polymerization and poly(A) phosphorolysis, respectively) [Simuth 1975]
Inhibitors (-) in Kitasatospora aureofaciens: chlortetracycline (competitive inhibition of ADP polymerization) [Simuth 1975]
KM in Kitasatospora aureofaciens: 1 mM for ADP (approx. value, also for CDP and UDP polymerization) [Simuth 1975]; 1 mM for ADP (pH 9.5, 37°C, approx. value) [Simuth 1975]; 1 mM for UDP (pH 9.5, 37°C, approx. value) [Simuth 1975]; 1 mM for CDP (pH 9.5, 37°C, approx. value) [Simuth 1975]
Specific activity in Kitasatospora aureofaciens: 35.8 µmol/min/mg [Simuth 1975]
Subunits in Kitasatospora aureofaciens: dimer (2 * 100000, SDS-PAGE in the presence of 2-mercaptoethanol) [Simuth 1975]
Molecular weight in Kitasatospora aureofaciens: 100000 Da (2 * 100000, SDS-PAGE in the presence of 2-mercaptoethanol) [Simuth 1975]; 210000 Da (low speed sedimentation equilibrium) [Simuth 1975]
Purification in Kitasatospora aureofaciens: polymin P, DEAE-cellulose, Sephadex G-150, DEAE-cellulose, Sephadex G-200 [Simuth 1975]

Protein in Brevibacterium sp.: studied in [Littauer 1982]; JM 98A [Yang 1979]
Substrates and products in Brevibacterium sp.: poly(A) + ADP <=> poly(A)+1 + phosphate [Littauer 1982]; poly(C) + CDP <=> poly(C)+1 + phosphate [Littauer 1982]; poly(G) + GDP <=> poly(G)+1 + phosphate [Littauer 1982]; poly(I) + IDP <=> poly(I)+1 + phosphate [Littauer 1982]; ribonucleoside 5'-diphosphate + phosphate -> ribonucleoside 5'-diphosphate + phosphate (product: exchange reaction) [Littauer 1982]; RNAn + a nucleoside diphosphate <=> RNAn+1 + phosphate (specificity overview) [Littauer 1982]; RNAn + a nucleoside diphosphate <=> RNAn+1 + phosphate (polymerization of IDP) [Littauer 1982]; RNAn + a nucleoside diphosphate <=> RNAn+1 + phosphate (polymerization of CDP) [Littauer 1982]; RNAn + a nucleoside diphosphate <=> RNAn+1 + phosphate (polymerization of GDP) [Littauer 1982]; RNAn + a nucleoside diphosphate <=> RNAn+1 + phosphate (polymerization of ADP) [Littauer 1982]; RNAn + a nucleoside diphosphate <=> RNAn+1 + phosphate (de novo synthesis of polynucleotides, each of the 4 common ribonucleoside diphosphates can serve separately as a substrate for the polymerization reaction, leading to the formation of homopolymers, polymerization of a mixture of nucleoside diphosphates containing different bases results in the formation of a random copolymer, the enzyme does not require a template and cannot copy one, elongation of a primer oligonucleotide with at least 2 nucleoside residues and a free 3'-terminal hydroxyl group, in the reverse reaction breakdown of polyribonucleotides by phosphorolytic cleavage of the internucleotide bonds) [Littauer 1982]; RNAn+1 + phosphate <=> RNAn + a nucleoside diphosphate [Littauer 1982]; poly(A) + ADP -> poly(A)+1 + phosphate (product: no phosphorolysis activity with poly(G)) [Yang 1979]; RNAn + a nucleoside diphosphate -> RNAn+1 + phosphate (arsenolysis of poly(A), poly(C), poly(U) and poly(G)) [Yang 1979]
Metals and ions in Brevibacterium sp.: Cd2+ (can partially replace Mg2+ in activation) [Littauer 1982]; Co2+ (can partially replace Mg2+ in activation) [Littauer 1982]; Cu2+ (can partially replace Mg2+ in activation) [Littauer 1982]; Mg2+ (required for activity) [Littauer 1982]; Mn2+ (can partially replace Mg2+ in activation) [Littauer 1982]; Ni2+ (can partially replace Mg2+ in activation) [Littauer 1982]; Zn2+ (can partially replace Mg2+ in activation) [Littauer 1982]
Inhibitors (-) in Brevibacterium sp.: 5-Fluorouridine diphosphate [Littauer 1982]; 6-azauridine [Littauer 1982]; Acridine orange [Littauer 1982]; phosphonic acid analog of ADP [Littauer 1982]
KM in Brevibacterium sp.: 0.42 mM for ADP (pH 8.4) [Yang 1979]; 25 mM for ADP [Yang 1979]
Thermal stability in Brevibacterium sp.: stabilized against heat inactivation by the presence of NDP's but not by NMP's, NTP's, DNA or substrate oligonucleotides with free 3'-OH termini [Littauer 1982]
Stability in Brevibacterium sp.: sensitive to proteolytic digestion [Littauer 1982]
Purification in Brevibacterium sp.: Streptomycin sulfate, ammonium sulfate, Zncl2 precipitation, DEAE-cellulose [Yang 1979]

Protein in Azotobacter vinelandii: studied in [Littauer 1982, Ochoa 1961]
Substrates and products in Azotobacter vinelandii: poly(A) + ADP <=> poly(A)+1 + phosphate [Littauer 1982]; poly(C) + CDP <=> poly(C)+1 + phosphate [Littauer 1982]; poly(G) + GDP <=> poly(G)+1 + phosphate [Littauer 1982]; poly(I) + IDP <=> poly(I)+1 + phosphate [Littauer 1982]; ribonucleoside 5'-diphosphate + phosphate -> ribonucleoside 5'-diphosphate + phosphate (product: exchange reaction) [Littauer 1982, Ochoa 1961]; RNAn + a nucleoside diphosphate <=> RNAn+1 + phosphate (specificity overview) [Littauer 1982]; RNAn + a nucleoside diphosphate <=> RNAn+1 + phosphate (polymerization of IDP) [Littauer 1982]; RNAn + a nucleoside diphosphate <=> RNAn+1 + phosphate (polymerization of CDP) [Littauer 1982]; RNAn + a nucleoside diphosphate <=> RNAn+1 + phosphate (polymerization of GDP) [Littauer 1982]; RNAn + a nucleoside diphosphate <=> RNAn+1 + phosphate (polymerization of ADP) [Littauer 1982]; RNAn + a nucleoside diphosphate <=> RNAn+1 + phosphate (de novo synthesis of polynucleotides, each of the 4 common ribonucleoside diphosphates can serve separately as a substrate for the polymerization reaction, leading to the formation of homopolymers, polymerization of a mixture of nucleoside diphosphates containing different bases results in the formation of a random copolymer, the enzyme does not require a template and cannot copy one, elongation of a primer oligonucleotide with at least 2 nucleoside residues and a free 3'-terminal hydroxyl group, in the reverse reaction breakdown of polyribonucleotides by phosphorolytic cleavage of the internucleotide bonds) [Littauer 1982]; RNAn+1 + phosphate <=> RNAn + a nucleoside diphosphate [Littauer 1982]; poly(G) + GDP -> poly(G)+1 + phosphate (much lower activity than with ADP, activity depends on polyribonucleotide primer) [Ochoa 1961]; RNAn + a nucleoside diphosphate -> RNAn+1 + phosphate (synthesis of poly(A): no primer addition required if large amounts of enzyme or Mg2+ are used, with small amounts of either component a primer is required, poly(G) synthesis: primer required) [Ochoa 1961]
Metals and ions in Azotobacter vinelandii: Cd2+ (can partially replace Mg2+ in activation) [Littauer 1982]; Co2+ (can partially replace Mg2+ in activation) [Littauer 1982]; Cu2+ (can partially replace Mg2+ in activation) [Littauer 1982]; Mg2+ (required for activity) [Littauer 1982]; Mn2+ (can partially replace Mg2+ in activation) [Littauer 1982]; Ni2+ (can partially replace Mg2+ in activation) [Littauer 1982]; Zn2+ (can partially replace Mg2+ in activation) [Littauer 1982]
Inhibitors (-) in Azotobacter vinelandii: 5-Fluorouridine diphosphate [Littauer 1982]; 6-azauridine [Littauer 1982]; Acridine orange [Littauer 1982]; phosphonic acid analog of ADP [Littauer 1982]
Specific activity in Azotobacter vinelandii: 39.6 µmol/min/mg [Ochoa 1961]
Molecular weight in Azotobacter vinelandii: 200000 Da [Littauer 1982]
Thermal stability in Azotobacter vinelandii: stabilized against heat inactivation by the presence of NDP's but not by NMP's, NTP's, DNA or substrate oligonucleotides with free 3'-OH termini [Littauer 1982]
Stability in Azotobacter vinelandii: sensitive to proteolytic digestion [Littauer 1982]
Purification in Azotobacter vinelandii: ammonium sulfate, ethanol, calcium phosphate gel, protamine, hydroxylapatite [Ochoa 1961]

Protein in Cavia porcellus: studied in [Littauer 1982, Godefroy-Colburn 1972, See 1972a]
Reaction and mechanism in Cavia porcellus: RNAn+1 + phosphate = RNAn + a nucleoside diphosphate (mechanism of elongation, overview) [Godefroy-Colburn 1972]
Substrates and products in Cavia porcellus: poly(A) + ADP <=> poly(A)+1 + phosphate [Littauer 1982]; poly(C) + CDP <=> poly(C)+1 + phosphate [Littauer 1982]; poly(G) + GDP <=> poly(G)+1 + phosphate [Littauer 1982]; poly(I) + IDP <=> poly(I)+1 + phosphate [Littauer 1982]; ribonucleoside 5'-diphosphate + phosphate -> ribonucleoside 5'-diphosphate + phosphate (product: exchange reaction) [Littauer 1982]; RNAn + a nucleoside diphosphate -> RNAn+1 + phosphate (specificity overview) [Littauer 1982, Godefroy-Colburn 1972]; RNAn + a nucleoside diphosphate -> RNAn+1 + phosphate (polymerization of IDP) [Littauer 1982]; RNAn + a nucleoside diphosphate -> RNAn+1 + phosphate (polymerization of CDP) [Littauer 1982]; RNAn + a nucleoside diphosphate -> RNAn+1 + phosphate (polymerization of GDP) [Littauer 1982]; RNAn + a nucleoside diphosphate -> RNAn+1 + phosphate (polymerization of ADP) [Littauer 1982]; RNAn + a nucleoside diphosphate -> RNAn+1 + phosphate (de novo synthesis of polynucleotides, each of the 4 common ribonucleoside diphosphates can serve separately as a substrate for the polymerization reaction, leading to the formation of homopolymers, polymerization of a mixture of nucleoside diphosphates containing different bases results in the formation of a random copolymer, the enzyme does not require a template and cannot copy one, elongation of a primer oligonucleotide with at least 2 nucleoside residues and a free 3'-terminal hydroxyl group, in the reverse reaction breakdown of polyribonucleotides by phosphorolytic cleavage of the internucleotide bonds) [Littauer 1982]; RNAn+1 + phosphate => RNAn + a nucleoside diphosphate [Littauer 1982]; RNAn+1 + phosphate -> RNAn + a nucleoside diphosphate [Godefroy-Colburn 1972]
Metals and ions in Cavia porcellus: Cd2+ (can partially replace Mg2+ in activation) [Littauer 1982]; Co2+ (can partially replace Mg2+ in activation) [Littauer 1982]; Cu2+ (can partially replace Mg2+ in activation) [Littauer 1982]; Mg2+ (required for activity) [Littauer 1982]; Mn2+ (can partially replace Mg2+ in activation) [Littauer 1982]; Ni2+ (can partially replace Mg2+ in activation) [Littauer 1982]; Zn2+ (can partially replace Mg2+ in activation) [Littauer 1982]
Inhibitors (-) in Cavia porcellus: 5-Fluorouridine diphosphate [Littauer 1982]; 6-azauridine [Littauer 1982]; Acridine orange [Littauer 1982]; phosphonic acid analog of ADP [Littauer 1982]
Localisation in Cavia porcellus: mitochondrion [Littauer 1982, See 1972a]
Source tissue in Cavia porcellus: liver [Littauer 1982, Godefroy-Colburn 1972, See 1972a]
pH optimum in Cavia porcellus: 8-9.5 [Godefroy-Colburn 1972]
Thermal stability in Cavia porcellus: stabilized against heat inactivation by the presence of NDP's but not by NMP's, NTP's, DNA or substrate oligonucleotides with free 3'-OH termini [Littauer 1982]
Stability in Cavia porcellus: sensitive to proteolytic digestion [Littauer 1982]

Protein in Halobacterium salinarum: studied in [Littauer 1982, Godefroy-Colburn 1972]
Reaction and mechanism in Halobacterium salinarum: RNAn+1 + phosphate = RNAn + a nucleoside diphosphate (mechanism of elongation, overview) [Godefroy-Colburn 1972]
Substrates and products in Halobacterium salinarum: poly(A) + ADP <=> poly(A)+1 + phosphate [Littauer 1982]; poly(C) + CDP <=> poly(C)+1 + phosphate [Littauer 1982]; poly(G) + GDP <=> poly(G)+1 + phosphate [Littauer 1982]; poly(I) + IDP <=> poly(I)+1 + phosphate [Littauer 1982]; ribonucleoside 5'-diphosphate + phosphate -> ribonucleoside 5'-diphosphate + phosphate (product: exchange reaction) [Littauer 1982]; RNAn + a nucleoside diphosphate <=> RNAn+1 + phosphate (specificity overview) [Littauer 1982, Godefroy-Colburn 1972]; RNAn + a nucleoside diphosphate <=> RNAn+1 + phosphate (polymerization of IDP) [Littauer 1982]; RNAn + a nucleoside diphosphate <=> RNAn+1 + phosphate (polymerization of CDP) [Littauer 1982]; RNAn + a nucleoside diphosphate <=> RNAn+1 + phosphate (polymerization of GDP) [Littauer 1982]; RNAn + a nucleoside diphosphate <=> RNAn+1 + phosphate (polymerization of ADP) [Littauer 1982]; RNAn + a nucleoside diphosphate <=> RNAn+1 + phosphate (de novo synthesis of polynucleotides, each of the 4 common ribonucleoside diphosphates can serve separately as a substrate for the polymerization reaction, leading to the formation of homopolymers, polymerization of a mixture of nucleoside diphosphates containing different bases results in the formation of a random copolymer, the enzyme does not require a template and cannot copy one, elongation of a primer oligonucleotide with at least 2 nucleoside residues and a free 3'-terminal hydroxyl group, in the reverse reaction breakdown of polyribonucleotides by phosphorolytic cleavage of the internucleotide bonds) [Littauer 1982]; RNAn+1 + phosphate <=> RNAn + a nucleoside diphosphate [Littauer 1982, Godefroy-Colburn 1972]
Metals and ions in Halobacterium salinarum: Cd2+ (can partially replace Mg2+ in activation) [Littauer 1982]; Co2+ (can partially replace Mg2+ in activation) [Littauer 1982]; Cu2+ (can partially replace Mg2+ in activation) [Littauer 1982]; Mg2+ (required for activity) [Littauer 1982]; Mn2+ (can partially replace Mg2+ in activation) [Littauer 1982]; Ni2+ (can partially replace Mg2+ in activation) [Littauer 1982]; Zn2+ (can partially replace Mg2+ in activation) [Littauer 1982]
Inhibitors (-) in Halobacterium salinarum: 5-Fluorouridine diphosphate [Littauer 1982]; 6-azauridine [Littauer 1982]; Acridine orange [Littauer 1982]; phosphonic acid analog of ADP [Littauer 1982]
Localisation in Halobacterium salinarum: cell membrane [Littauer 1982, Godefroy-Colburn 1972]
pH optimum in Halobacterium salinarum: 8-9.5 [Godefroy-Colburn 1972]
Thermal stability in Halobacterium salinarum: stabilized against heat inactivation by the presence of NDP's but not by NMP's, NTP's, DNA or substrate oligonucleotides with free 3'-OH termini [Littauer 1982]
Stability in Halobacterium salinarum: sensitive to proteolytic digestion [Littauer 1982]

Protein in Synechococcus elongatus PCC 7942 = FACHB-805: studied in [Littauer 1982, Godefroy-Colburn 1972]
Reaction and mechanism in Synechococcus elongatus PCC 7942 = FACHB-805: RNAn+1 + phosphate = RNAn + a nucleoside diphosphate (mechanism of elongation, overview) [Godefroy-Colburn 1972]
Substrates and products in Synechococcus elongatus PCC 7942 = FACHB-805: poly(A) + ADP <=> poly(A)+1 + phosphate [Littauer 1982]; poly(C) + CDP <=> poly(C)+1 + phosphate [Littauer 1982]; poly(G) + GDP <=> poly(G)+1 + phosphate [Littauer 1982]; poly(I) + IDP <=> poly(I)+1 + phosphate [Littauer 1982]; ribonucleoside 5'-diphosphate + phosphate -> ribonucleoside 5'-diphosphate + phosphate (product: exchange reaction) [Littauer 1982]; RNAn + a nucleoside diphosphate <=> RNAn+1 + phosphate (specificity overview) [Littauer 1982, Godefroy-Colburn 1972]; RNAn + a nucleoside diphosphate <=> RNAn+1 + phosphate (polymerization of IDP) [Littauer 1982]; RNAn + a nucleoside diphosphate <=> RNAn+1 + phosphate (polymerization of CDP) [Littauer 1982]; RNAn + a nucleoside diphosphate <=> RNAn+1 + phosphate (polymerization of GDP) [Littauer 1982]; RNAn + a nucleoside diphosphate <=> RNAn+1 + phosphate (polymerization of ADP) [Littauer 1982]; RNAn + a nucleoside diphosphate <=> RNAn+1 + phosphate (de novo synthesis of polynucleotides, each of the 4 common ribonucleoside diphosphates can serve separately as a substrate for the polymerization reaction, leading to the formation of homopolymers, polymerization of a mixture of nucleoside diphosphates containing different bases results in the formation of a random copolymer, the enzyme does not require a template and cannot copy one, elongation of a primer oligonucleotide with at least 2 nucleoside residues and a free 3'-terminal hydroxyl group, in the reverse reaction breakdown of polyribonucleotides by phosphorolytic cleavage of the internucleotide bonds) [Littauer 1982]; RNAn+1 + phosphate <=> RNAn + a nucleoside diphosphate [Littauer 1982, Godefroy-Colburn 1972]
Metals and ions in Synechococcus elongatus PCC 7942 = FACHB-805: Cd2+ (can partially replace Mg2+ in activation) [Littauer 1982]; Co2+ (can partially replace Mg2+ in activation) [Littauer 1982]; Cu2+ (can partially replace Mg2+ in activation) [Littauer 1982]; Mg2+ (required for activity) [Littauer 1982]; Mn2+ (can partially replace Mg2+ in activation) [Littauer 1982]; Ni2+ (can partially replace Mg2+ in activation) [Littauer 1982]; Zn2+ (can partially replace Mg2+ in activation) [Littauer 1982]
Inhibitors (-) in Synechococcus elongatus PCC 7942 = FACHB-805: 5-Fluorouridine diphosphate [Littauer 1982]; 6-azauridine [Littauer 1982]; Acridine orange [Littauer 1982]; phosphonic acid analog of ADP [Littauer 1982]
Localisation in Synechococcus elongatus PCC 7942 = FACHB-805: ribosome [Godefroy-Colburn 1972]
pH optimum in Synechococcus elongatus PCC 7942 = FACHB-805: 8-9.5 [Godefroy-Colburn 1972]
Thermal stability in Synechococcus elongatus PCC 7942 = FACHB-805: stabilized against heat inactivation by the presence of NDP's but not by NMP's, NTP's, DNA or substrate oligonucleotides with free 3'-OH termini [Littauer 1982]
Stability in Synechococcus elongatus PCC 7942 = FACHB-805: sensitive to proteolytic digestion [Littauer 1982]

Protein in Arabidopsis thaliana: studied in [Walter 2002, Perrin 2004, Zimmer 2009, Marchive 2009, Germain 2011]
Natural substrates and products in Arabidopsis thaliana: RNAn + a nucleoside diphosphate <=> RNAn+1 + phosphate (PNPase is involved in tRNA degradation, PNPase is required for efficient 3'-end processing of mRNAs in vivo, but is not sufficient to mediate their degradation, PNPase may function as poly(A) mRNA 3'-5' degrading exonuclease in vivo) [Walter 2002]; RNAn+1 + phosphate -> RNAn + a nucleoside diphosphate (required for multiple aspects of the 18S rRNA metabolism) [Perrin 2004]; polynucleotide phosphorylase is an exoribonuclease [Germain 2011]
Substrates and products in Arabidopsis thaliana: RNAn + a nucleoside diphosphate -> RNAn+1 + phosphate [Walter 2002, Zimmer 2009, Marchive 2009]; RNAn+1 + phosphate -> RNAn + a nucleoside diphosphate [Perrin 2004]
Function in Arabidopsis thaliana: physiological function (PNPase may be solely responsible for chloroplast polyadenylation activity) [Zimmer 2009]; physiological function (PNPase regulates chloroplast transcript accumulation in response to phosphorus starvation, the activity of the chloroplast PNPase is involved in plant acclimation to phosphorus availability and may help maintain an appropriate balance of phosphorus metabolites even under normal growth conditions) [Marchive 2009]; malfunction (enzyme depletion decreases splicing efficiency and inhibits intron degradation, effects on intron metabolism, overview. In mutants lacking cpPNPase activity, unusual RNA patterns occur, intron-containing fragments also accumulate in mutants. Mutants show gene-dependent and intermediate RNA phenotypes, suggesting that reduced enzyme activity differentially affects chloroplast transcripts) [Germain 2011]; also see for EC 2.7.7.56. RNase PH, EC 2.7.7.8, consists of tandem N-terminal RNase PH-like segments, known as core domains, as well as KH and S1 RNA-binding domains. The conserved residue D625 is located in the catalytic site and functions in phosphorolysis [Germain 2011]; physiological function (the chloroplastidic enzyme has a major role in maturing mRNA and rRNA 3'-ends, but also participates in RNA degradation through exonucleolytic digestion and polyadenylation.Cchloroplast PNPase and a poly(A) polymerase share the polymerization role in wild-type plants. Chloroplast PNPase appears to be required for a degradation step following endonucleolytic cleavage of the excised lariat. The enzyme functions depend absolutely on the catalytic site within the second duplicated RNase PH domain, and appear to be modulated by the first RNase PH domain, but both PNPase domains contribute to chloroplast rRNA and mRNA processing, overview) [Germain 2011]
Expression in Arabidopsis thaliana: down-regulated (PNPase expression is repressed by the response regulator phosphorus starvation response1 under phosphorus limitation) [Marchive 2009]
Localisation in Arabidopsis thaliana: chloroplast [Walter 2002, Zimmer 2009, Marchive 2009, Germain 2011]; mitochondrion [Perrin 2004, Zimmer 2009]; plastid [Marchive 2009]
Source tissue in Arabidopsis thaliana: leaf [Marchive 2009, Germain 2011]; root [Marchive 2009]
Variants in Arabidopsis thaliana: D625N (naturally occuring mutation in the catalytic site, inactive mutant) [Germain 2011]; G596R (naturally occuring mutation near the catalytic domain, inactive mutant. Mutant G596R fails to fold correctly, perhaps as a consequence of its inability to bind phosphate, and is thus marked for degradation) [Germain 2011]
Cloning in Arabidopsis thaliana: overexpresssion of FLAG-tagged PNPase in Escherichia coli, ectopic expression in transgenic Arabidopsis plant [Walter 2002]; expressed in an Escherichia coli strain that lacks polynucleotide phosphorylase [Zimmer 2009]
Names used in Arabidopsis thaliana: AtcpPNPase (i.e. Arabidopsis thaliana chloroplast PNPase) [Walter 2002]; AtmtPNPase [Perrin 2004]; PNPase [Zimmer 2009, Marchive 2009]; polynucleotide phosphorylase [Zimmer 2009, Marchive 2009]; chloroplast PNPase [Germain 2011]; cpPNPase [Germain 2011]; RNase PH [Germain 2011]

References:
[Bauer 1981] Bauer, P.I.; Buki, K.G. The purification of polynucleotide phosphorylase from Thermus aquaticus by the use of heparin-sepharose 4B affinity chromatography (1981), Acta Biochim. Biophys. Acad. Sci. Hung., 16, 135-144.
[Littauer 1982] Littauer, U.Z.; Soreq, H. Polynucleotide phosphorylase (1982), The Enzymes, 3rd. Ed. (Boyer, P. D. , ed. ), 15B, 517-553.
[Godefroy-Colburn 1972] Godefroy-Colburn, T.; Grunenberg-Manago, M. Polynucleotide phosphorylase (1972), The Enzymes, 3rd. Ed. (Boyer, P. D. , ed. ), 7, 533-574.
[Hishinuma 1977] Hishinuma, F.; Hirai, K.; Sakaguchi, K. Thermophilic polynucleotide phosphorylase from Thermus thermophilus. Purification and properties of an altered form of enzyme which lacks phosphorolytic activity to polynucleotide (1977), Eur. J. Biochem., 77, 575-583.
[Ochoa 1961] Ochoa, S.; Mii, S. Enzymatic synthesis of polynucleotides. IV. Purification and properties of polynucleotide phosphorylase of Azobacter vinelandii (1961), J. Biol. Chem., 236, 3303-3311.
[Yang 1979] Yang, H.H.; Thayer, D.W.; Yang, S.P. Purification of an Endogenous polynucleotide phosphorylase from Brevibacterium JM98A (1979), Appl. Environ. Microbiol., 38, 159-161.
[See 1972a] See, Y.P.; Fitt, P.S. A study of the localization of polynucleotide phosphorylase within rat liver cells and of its distribution among rat tissues and diverse animal species (1972), Biochem. J., 130, 355-362.
[Simuth 1975] Simuth, J.; Zelinka, J.S.; Polek, B. Polynucleotide phosphorylase from Streptomyces aureofaciens: purification and properties (1975), Biochim. Biophys. Acta, 379, 397-407.
[Walter 2002] Walter, M.; Kilian, J.; Kudla, J. PNPase activity determines the efficiency of mRNA 3'-end processing, the degradation of tRNA and the extent of polyadenylation in chloroplasts (2002), EMBO J., 21, 6905-6914.
[Perrin 2004] Perrin, R.; Lange, H.; Grienberger, J.M.; Gagliardi, D. AtmtPNPase is required for multiple aspects of the 18S rRNA metabolism in Arabidopsis thaliana mitochondria (2004), Nucleic Acids Res., 32, 5174-5182.
[Falaleeva 2008] Falaleeva, M.V.; Chetverina, H.V.; Ugarov, V.I.; Uzlova, E.A.; Chetverin, A.B. Factors influencing RNA degradation by Thermus thermophilus polynucleotide phosphorylase (2008), FEBS J., 275, 2214-2226.
[Zimmer 2009] Zimmer, S.; Schein, A.; Zipor, G.; Stern, D.; Schuster, G. Polyadenylation in Arabidopsis and Chlamydomonas organelles: The input of nucleotidyltransferases, poly(A) polymerases and polynucleotide phosphorylase (2009), Plant J., 59, 88-99.
[Marchive 2009] Marchive, C.; Yehudai-Resheff, S.; Germain, A.; Fei, Z.; Jiang, X.; Judkins, J.; Wu, H.; Fernie, A.R.; Fait, A.; Stern, D.B. Abnormal physiological and molecular mutant phenotypes link chloroplast polynucleotide phosphorylase to the phosphorus deprivation response in Arabidopsis (2009), Plant Physiol., 151, 905-924.
[Germain 2011] Germain, A.; Herlich, S.; Larom, S.; Kim, S.H.; Schuster, G.; Stern, D.B. Mutational analysis of Arabidopsis chloroplast polynucleotide phosphorylase reveals roles for both RNase PH core domains in polyadenylation, RNA 3'-end maturation and intron degradation (2011), Plant J., 67, 381-394.